Glycan: (GlcN)1 (Man)4 (EtN)3 (P)3 (protein)1 (Ino-P)1
KEGG glycan G00152

Properties
Composition: (GlcN)1 (Man)4 (EtN)3 (P)3 (protein)1 (Ino-P)1

Cross-references
GlyTouCan: G56360MU
JCGGDB: JCGG-STR007925
